Pathway figure: Mast Cells in the Mammalian Testis and Epididymis—Animal Models and Detection Methods
Paper: Mast Cells in the Mammalian Testis and Epididymis—Animal Models and Detection Methods. Marta Himelreich-Perić, et al. Int J Mol Sci. 2022 Mar;23(5):2547. PMC8909951, F1
Text mining of the figure suggests these Homo sapiens genes: SPACA9, SPG21, CD34, FCGR1BP, CMA1, TPSAB1, TPSB2, TPSD1, TPSG1, ADCYAP1, ADM, ADM2, AGRP, AGT, APLN, AVP, CALCA, CALCB, CCK, CHGA, CRH, GAL, GALP, GAST, GHRH, GHRL, GIP, GRP, HCRT, IAPP, IGF1, IGF2, INS, KISS1, KNG1, LEP, MLN, NMS, NMU, NPB, NPFF, NPS, NPVF, NPW, NPY, NTS, OXT, PDYN, PENK, PMCH, PNOC, POMC, PPY, PRL, PRLH, PTHLH, PYY, RLN1, RLN2, RLN3, SCT, SST, TRH, UCN, UCN2, UCN3, UTS2, VIP, NPPA, NPPB, NPPC, EDN1, EDN2, EDN3, TAC1, TAC3, TAC4, GNRH1, GNRH2, IGHE, FCER1A, MS4A2

Caption: Mast cell (MC) biology and pathophysiology. (1) The CD34+ hematopoietic stem cell is the MC precursor differentiating into MC progenitors in the bone marrow. They reach the tissues MCs reside in and differentiate locally. (2) Under various stimuli, MCs degranulate, and the secreted mediators affect surrounding cells. (3) MCs are crucial in the pathophysiology of asthma, gastrointestinal disorders, allergy, cardiovascular disease, vasodilatation, hematostasis, and cancer. (4) MCs can be activated by immunoglobulin (Ig)E-dependent and IgE-independent pathways. IgE-dependent stimulation starts with pre-exposure to an antigen, which sensitizes the MC. The second exposure links the IgE and high-affinity IgE receptor (FcεR1) with the antigen and causes degranulation. The IgE-independent pathway does not require sensitization. Various mediators (neuropeptide Y, substance P, complement fragments polypeptides, cytokines, toxins) can directly activate or degranulate MCs.
